CCL4L1: pathway-derived functional interactions
Reactome functional interaction network. Organism: Homo sapiens.

- CCL4L1 is acted on by [expression control] CEBPB.